Droprenilamine (USAN/INN)
KEGG drug D03915
Also called: Valcor (TN)

Properties:
Formula: C24H33N
Exact mass: 335.2613
Mol weight: 335.52

Efficacy:
Vasodilator (coronary)

Cross-references:
CAS: 57653-27-7
PubChem: 47205905
LigandBox: D03915
J-GLOBAL: J14.533E
